Complex: TSPY1-TSPYL5-USP7 complex
Species: Homo sapiens
Database: CORUM
Functions: regulation of apoptotic process; regulation of cell cycle
Cell line: A549 cells
Purification: coimmunoprecipitation
Reference: PMID 29748603

Subunits (3):
- TSPY1 (testis specific protein Y-linked 1): Testis-specific Y-encoded protein 1
- TSPYL5 (TSPY like 5): Testis-specific Y-encoded-like protein 5
- USP7 (ubiquitin specific peptidase 7): Ubiquitin carboxyl-terminal hydrolase 7
